Organism: Escherichia coli O1:K1 / APEC

Sub-pathway: glycerone phosphate from sn-glycerol 3-phosphate (anaerobic route)
Step 1 of 1: Anaerobic glycerol-3-phosphate dehydrogenase subunit B, gene glpB (Ecok1_21400), UniProt A1AD94, EC 1.1.5.3
  a quinone + sn-glycerol 3-phosphate = dihydroxyacetone phosphate + a quinol [RHEA:18977]
  Cofactors: FMN
  Function: Conversion of glycerol 3-phosphate to dihydroxyacetone. Uses fumarate or nitrate as electron acceptor.
  Evidence for the pathway: by sequence model

Pathway: glycerol degradation via glycerol kinase pathway (polyol metabolism) in Escherichia coli O1:K1 / APEC.
